reductive TCA cycle II (MetaCyc pathway; reactions matched in BKMS-react)

- L-lactate dehydrogenase (EC 1.1.1.27) [Homo sapiens LDHAL6A, LDHAL6B, LDHA, LDHB, LDHC; Mus musculus Ldha, Ldhb, Ldhc; Bacillus subtilis subsp. subtilis str. 168 ldh]; D-lactate dehydrogenase (EC 1.1.1.28) [Escherichia coli K-12 ldhA]; malate dehydrogenase [NAD(P)+] (EC 1.1.1.299); L-2-hydroxycarboxylate dehydrogenase (NAD+) (EC 1.1.1.337); malate dehydrogenase (EC 1.1.1.37) [Homo sapiens MDH1, MDH2, PHGDH; Mus musculus Mdh1, Mdh2; Saccharomyces cerevisiae S288C MDH2, MDH1, MDH3; Escherichia coli K-12 mdh; Arabidopsis thaliana MDH1, MDH2, MDH3, At1g53240, At3g15020, At3g47520, PMDH1, PMDH2; Bacillus subtilis subsp. subtilis str. 168 mdh]; L-2-hydroxycarboxylate dehydrogenase [NAD(P)+] (EC 1.1.1.375); malate dehydrogenase (oxaloacetate-decarboxylating) (EC 1.1.1.38) [Homo sapiens ME2; Mus musculus Me2; Saccharomyces cerevisiae S288C MAE1; Escherichia coli K-12 maeA; Bacillus subtilis subsp. subtilis str. 168 mleA, maeA, malS]; hydroxypyruvate reductase (EC 1.1.1.81) [Homo sapiens GRHPR; Mus musculus Grhpr; Saccharomyces cerevisiae S288C GOR1; Escherichia coli K-12 ghrA, ghrB; Arabidopsis thaliana HPR2, HPR3]; malate dehydrogenase (NADP+) (EC 1.1.1.82) [Arabidopsis thaliana At5g58330]; 3-isopropylmalate dehydrogenase (EC 1.1.1.85) [Saccharomyces cerevisiae S288C LEU2; Escherichia coli K-12 leuB; Arabidopsis thaliana IMDH1, IMDH2, IMDH3; Bacillus subtilis subsp. subtilis str. 168 leuB]; phosphoglycerate dehydrogenase (EC 1.1.1.95) [Homo sapiens PHGDH; Mus musculus Phgdh; Saccharomyces cerevisiae S288C SER33, SER3; Escherichia coli K-12 serA; Arabidopsis thaliana PGDH1, PGDH2, PGDH3; Bacillus subtilis subsp. subtilis str. 168 serA]; diiodophenylpyruvate reductase (EC 1.1.1.96): (S)-malate + NAD+ = oxaloacetate + NADH + H+
   note: natural substrates
   ids: KEGG R00342; MetaCyc MALATE-DEH-RXN,RXN-10813_WOP; SABIO-RK 113; BRENDA BR29300,BS188027
- fumarate hydratase (EC 4.2.1.2) [Homo sapiens FH; Mus musculus Fh; Saccharomyces cerevisiae S288C FUM1; Escherichia coli K-12 fumA, fumB, fumC, fumD, fumE; Arabidopsis thaliana FUM1, FUM2; Bacillus subtilis subsp. subtilis str. 168 fumC]; (S)-2-methylmalate dehydratase (EC 4.2.1.34): (S)-malate = fumarate + H2O
   note: natural substrates
   ids: KEGG R01082; MetaCyc FUMHYDR-RXN; SABIO-RK 256; BRENDA BR3389
- pyruvate synthase (EC 1.2.7.1); 2-oxoacid oxidoreductase (ferredoxin) (EC 1.2.7.11); 3-methyl-2-oxobutanoate dehydrogenase (ferredoxin) (EC 1.2.7.7): pyruvate + CoA + oxidized ferredoxin = acetyl-CoA + CO2 + reduced ferredoxin + 2 H+
   note: natural substrates, generic, protein
   ids: KEGG R01196; MetaCyc PYRUFLAVREDUCT-RXN; BRENDA BR29433
- 2-oxoacid oxidoreductase (ferredoxin) (EC 1.2.7.11); 2-oxoglutarate synthase (EC 1.2.7.3): 2-oxoglutarate + CoA + 2 oxidized ferredoxin = succinyl-CoA + CO2 + 2 reduced ferredoxin + 2 H+
   note: natural substrates, generic, protein
   ids: KEGG R01197; MetaCyc 2-OXOGLUTARATE-SYNTHASE-RXN; BRENDA BR50765
- 2-methylcitrate dehydratase (2-methyl-trans-aconitate forming) (EC 4.2.1.117); aconitate hydratase (EC 4.2.1.3) [Homo sapiens ACO1, ACO2; Mus musculus Aco1, Aco2; Saccharomyces cerevisiae S288C ACO1; Escherichia coli K-12 acnA, acnB, prpD; Arabidopsis thaliana ACO1, ACO2, ACO3; Bacillus subtilis subsp. subtilis str. 168 citB]; no enzyme assigned: citrate = cis-aconitate + H2O
   note: natural substrates
   ids: KEGG R01325; MetaCyc ACONITATEDEHYDR-RXN; SABIO-RK 268; BRENDA BR419
- citrate-CoA ligase (EC 6.2.1.18): ATP + citrate + CoA = ADP + phosphate + (3S)-citryl-CoA
   note: a part of multi-step reaction (see R00352, R01322+R00354); natural substrates
   ids: KEGG R01322; MetaCyc CITRATE--COA-LIGASE-RXN; BRENDA BR69
- 2-oxoglutarate carboxylase (EC 6.4.1.7): ATP + 2-oxoglutarate + CO2 + H2O = oxalosuccinate + ADP + phosphate + H+
   note: natural substrates
   ids: MetaCyc RXN-8457
- succinate dehydrogenase (electrogenic, proton-motive force generating) (EC 7.1.1.12); succinate dehydrogenase (EC 1.3.5.1) [Homo sapiens SDHA, SDHB; Mus musculus Sdha, Sdhb; Saccharomyces cerevisiae S288C SDH1, SDH2, YJL045W; Escherichia coli K-12 frdA, frdB, sdhA, sdhB; Arabidopsis thaliana SDH1-1, SDH1-2, SDH2-1, SDH2-2, SDH2-3; Bacillus subtilis subsp. subtilis str. 168 sdhA, sdhB]: succinate + menaquinone + 2 H+[side 1] = fumarate + menaquinol + 2 H+[side 2]
   note: Menaquinone is a poor electron acceptor from succinate and this reaction is energetically unfavourable. Succinate:menaquinone oxidoreductase activity is specifically inhibited by agents which dissipate the membrane potential implicating the proton gradient as a driving force. In this model the protons for menaquinone reduction are taken up from the periplasm, the protons liberated upon succinate oxidation are released to the cytoplasm and both reactions are linked by the transfer of electrons through the enzyme |CITS: [9799121]| (see also |CITS: [17154542]|); natural substrates
   ids: MetaCyc R601-RXN,RXN-21394; SABIO-RK 7838; BRENDA BR53482
- acetate-CoA ligase (ADP-forming) (EC 6.2.1.13); succinate-CoA ligase (GDP-forming) (EC 6.2.1.4) [Homo sapiens SUCLG1, SUCLG2; Mus musculus Suclg1, Suclg2]; succinate-CoA ligase (ADP-forming) (EC 6.2.1.5) [Homo sapiens SUCLG1, SUCLA2; Mus musculus Suclg1, Sucla2; Saccharomyces cerevisiae S288C LSC1, LSC2; Escherichia coli K-12 sucC, sucD; Arabidopsis thaliana At5g08300, At5g23250, At2g20420; Bacillus subtilis subsp. subtilis str. 168 sucC, sucD]: ATP + succinate + CoA = ADP + phosphate + succinyl-CoA
   note: natural substrates
   ids: KEGG R00405; MetaCyc SUCCCOASYN-RXN; SABIO-RK 260; BRENDA BR88
- no enzyme assigned: cis-aconitate + H2O = D-threo-isocitrate
   note: natural substrates
   ids: MetaCyc ACONITATEHYDR-RXN
- citryl-CoA lyase (EC 4.1.3.34) [Escherichia coli K-12 citE]: (3S)-citryl-CoA = acetyl-CoA + oxaloacetate
   note: a part of multi-step reaction (see R00352, R01322+R00354); natural substrates
   ids: KEGG R00354; MetaCyc RXN-7929; BRENDA BR3376
-  (EC 1.1.1): D-threo-isocitrate + NAD+ = oxalosuccinate + NADH + H+
   note: The enzyme catalyzing this reaction has been named oxalosuccinate reductase (OSR) |CITS: [17076668]|; natural substrates
   ids: MetaCyc R23-RXN
Gene names in square brackets are Swiss-Prot proteins with that EC number.